SEL1L
Organism: Homo sapiens
Identifier: Q9UBV2
Protein name: Protein sel-1 homolog 1

Regulation collected from pathway and interaction resources:
ATF6 (Cyclic AMP-dependent transcription factor ATF-6 alpha) induces transcription of SEL1L [ARACNe-GTEx, TFactS, DoRothEA confidence A; PMID 17967421]
FOXP3 (Forkhead box protein P3) regulates transcription of SEL1L [HTRIdb; PMID 20554955]
hsa-miR-155-5p targets the mRNA of SEL1L [miRTarBase; PMID 23661430]
Binding partners, no direction known: FOXRED2 [HINT, IntAct; PMID 19706418, 22119785, 33961781]; OS9 [HINT, IntAct; PMID 18711132, 22119785, 26551274, 28827405, 29496332, 33961781]; SYVN1 [HINT, IntAct; PMID 22119785, 28827405, 31477895, 35271311]

Intercellular roles and location: intracellular, plasma membrane transmembrane, transmembrane, transmembrane predicted